Enzyme: PR:000027108
Species: Mus musculus
Database: iPTMnet
Note: the organism is that of the substrates

Substrates (acetylation sites) (1):
- Alx1 (ALX homeobox 1): K131 (PRO); PMID 12929931
